Curated chemical-gene interactions, Comparative Toxicogenomics Database
Organism: organism not stated

The compound results in decreased activity of protein:
- CYP19A1 (PMID 14602803)

Compound: formestane (MeSH C014594)
